Caption: The experimentally confirmed sulfur utilization pathway consisting of trans-sulfurylation pathway at low concentration of cysteine and direct sulfurylation pathway at high concentration of cysteine. These two sub-pathways are regulated by the concentration of cysteine
Paper: Regulatory mechanism of cysteine-dependent methionine biosynthesis in Bifidobacterium longum: insights into sulfur metabolism in gut microbiota. You-Tae Kim, et al. Gut Microbes. 2024 Oct 28;16(1). PMC11540073, F6
Pathway figure: Experimentally confirmed sulfur utilization pathway consisting of trans-sulfurylation pathway at low concentration of cysteine and direct sulfurylation pathway at high concentration of cysteine
